Summary of the proposed molecular mechanism through which 6-shogaol inhibits PMA-induced breast cancer cell invasion
6-Shogaol, an active constituent of ginger, inhibits breast cancer cell invasion by reducing matrix metalloproteinase-9 expression via blockade of nuclear factor-κB activation. H Ling, et al. Br J Pharmacol. 2010 Dec;161(8):1763-1777. PMC3010581, F7

A summary of the proposed molecular mechanism through which 6-shogaol inhibits PMA-induced breast cancer cell invasion. PMA induces MMP-9 expression and subsequent cancer cell invasion through NF-κB transcriptional activation and ERK-dependent AP-1 transcriptional activation. 6-Shogaol targets the upstream signal IKK by suppressing IKK-dependent IκBα phosphorylation and degradation, leading to a retardation of p65 nuclear translocation and subsequent inhibition of NF-κB transcriptional activation. Although 6-shogaol has an inhibitory effect on the JNK signalling pathway, this effect is unlikely to contribute to its inhibition of MMP-9 activation.

Candidate Homo sapiens genes, from OCR of the figure and alias matching: CHUK, IKBKB, IKBKG, IKBKE, TBK1, MMP9, MAPK8, MAPK9, MAPK10, EPHB2, MAPK1, MAPK3, CRK, MAPK14, AIMP2, GRAP2, AHSA1, POLDIP2, MAPK11, MAPK12, MAPK13, RELA, SYT1, GORASP1, WNK1, JUN, FOS, ATF2, GDNF, NFKB1, FOSB, JUNB, JUND
